MNXR143821: alpha-D-glucosyl-(1,2)-beta-D-glucoronate-(1,2)-alpha-D-mannosyl-(1,3)-beta-D-glucosyl-(1,4)-alpha-D-glucosyl-diphosphoundecaprenol glucosyltransferase

Reaction: UDP + beta-D-Glc-(1->6)-alpha-D-Glc-(1->4)-beta-D-GlcA-(1->2)-alpha-D-Man-(1->3)-beta-D-Glc-(1->4)-alpha-Glc-PP-Und + H(+) = alpha-D-Glc-(1->4)-beta-D-GlcA-(1->2)-alpha-D-Man-(1->3)-beta-D-Glc-(1->4)-alpha-D-Glc-PP-Und + UDP-alpha-D-glucose
Mass and charge balanced.
Compounds:
- UDP (MNXM1102128; chebi:58223), C9H11N2O12P2, charge -3, SMILES O=C1C=CN([C@@H]2O[C@H](COP(=O)([O-])OP(=O)([O-])[O-])[C@@H](O)[C@H]2O)C(=O)N1
- beta-D-Glc-(1->6)-alpha-D-Glc-(1->4)-beta-D-GlcA-(1->2)-alpha-D-Man-(1->3)-beta-D-Glc-(1->4)-alpha-Glc-PP-Und (MNXM13292; metacycM:CPD-12785), C91H147O38P2, charge -3, SMILES C/C=C(/C)CC/C=C(/C)CC/C=C(/C)CC/C=C(/C)CC/C=C(/C)CC/C=C(/C)CC/C=C(/C)CC/C=C(/C)CC/C=C(\C)CC/C=C(\C)CC/C=C(\C)COP(=O)([O-])OP(=O)([O-])O[C@H]1O[C@H](CO)[C@@H](O[C@@H]2O[C@H](CO)[C@@H](O)[C@H](O[C@H]3O[C@H](CO)[C@@H](O)[C@H](O)[C@@H]3O[C@@H]3O[C@H](C(=O)[O-])[C@@H](O[C@H]4O[C@H](CO[C@@H]5O[C@H](CO)[C@@H](O)[C@H](O)[C@H]5O)[C@@H](O)[C@H](O)[C@H]4O)[C@H](O)[C@H]3O)[C@H]2O)[C@H](O)[C@H]1O
- H(+) (MNXM1; mnx:PROTON), H, charge 1, SMILES [H+]
- alpha-D-Glc-(1->4)-beta-D-GlcA-(1->2)-alpha-D-Man-(1->3)-beta-D-Glc-(1->4)-alpha-D-Glc-PP-Und (MNXM13280; metacycM:CPD-12784), C85H137O33P2, charge -3, SMILES C/C=C(/C)CC/C=C(/C)CC/C=C(/C)CC/C=C(/C)CC/C=C(/C)CC/C=C(/C)CC/C=C(/C)CC/C=C(/C)CC/C=C(\C)CC/C=C(\C)CC/C=C(\C)COP(=O)([O-])OP(=O)([O-])O[C@H]1O[C@H](CO)[C@@H](O[C@@H]2O[C@H](CO)[C@@H](O)[C@H](O[C@H]3O[C@H](CO)[C@@H](O)[C@H](O)[C@@H]3O[C@@H]3O[C@H](C(=O)[O-])[C@@H](O[C@H]4O[C@H](CO)[C@@H](O)[C@H](O)[C@H]4O)[C@H](O)[C@H]3O)[C@H]2O)[C@H](O)[C@H]1O
- UDP-alpha-D-glucose (MNXM1364019; chebi:58885), C15H22N2O17P2, charge -2, SMILES O=C1C=CN([C@@H]2O[C@H](COP(=O)([O-])OP(=O)([O-])O[C@H]3O[C@H](CO)[C@@H](O)[C@H](O)[C@H]3O)[C@@H](O)[C@H]2O)C(=O)N1
EC numbers: 2.4.1

The same reaction in each source database:
- MetaCyc RXN-11806 (alpha-D-glucosyl-(1,2)-beta-D-glucoronate-(1,2)-alpha-D-mannosyl-(1,3)-beta-D-glucosyl-(1,4)-alpha-D-glucosyl-diphosphoundecaprenol glucosyltransferase): UDP-alpha-D-glucose + alpha-D-Glc-(1->4)-beta-D-GlcA-(1->2)-alpha-D-Man-(1->3)-beta-D-Glc-(1->4)-alpha-D-Glc-PP-Und => beta-D-Glc-(1->6)-alpha-D-Glc-(1->4)-beta-D-GlcA-(1->2)-alpha-D-Man-(1->3)-beta-D-Glc-(1->4)-alpha-Glc-PP-Und + UDP + H+
- ModelSEED rxn22156 (alpha-D-glucosyl-(1,2)-beta-D-glucoronate-(1,2)-alpha-D-mannosyl-(1,3)-beta-D-glucosyl-(1,4)-alpha-D-glucosyl-diphosphoundecaprenol glucosyltransferase; RXN-11806.c): Glc-alpha-(1,4)-GlcA-beta-(1,2)-D-Man-alpha-(1,3)-D-Glc-beta-(1,4)-Glc-alpha-1-diphosphoundecaprenol + UDP-GLUCOSE = UDP + Glc-beta-(1,6)-Glc-alpha-(1,4)-GlcA-beta-(1,2)-D-Man-alpha-(1,3)-D-Glc-beta-(1,4)-Glc-alpha-1-diphosphoundecaprenol
- ModelSEED rxn37096 (alpha-D-glucosyl-(1,2)-beta-D-glucoronate-(1,2)-alpha-D-mannosyl-(1,3)-beta-D-glucosyl-(1,4)-alpha-D-glucosyl-diphosphoundecaprenol glucosyltransferase; RXN-11806.c.metaexp.CPD-12575): UDP-glucose + Glc-alpha-(1,4)-GlcA-beta-(1,2)-D-Man-alpha-(1,3)-D-Glc-beta-(1,4)-Glc-alpha-1-diphosphoundecaprenol = UDP + Glc-beta-(1,6)-Glc-alpha-(1,4)-GlcA-beta-(1,2)-D-Man-alpha-(1,3)-D-Glc-beta-(1,4)-Glc-alpha-1-diphosphoundecaprenol
